A drug

Properties:
* Formula: (C6H12NO3S)2. Ca
* Exact mass: 396.0702
* Mol weight: 396.54

Efficacy:
* Sweetener (non-nutritive)

The drug described above: Calcium cyclamate
KEGG drug D02444

Comment:
* Chemical structure group: DG02871

Cross-references:
* CAS: 139-06-0
* PubChem: 7849502
* LigandBox: D02444
* NIKKAJI: J55.433B
